# LRRC8E
Organism: Homo sapiens
Protein name: Volume-regulated anion channel subunit LRRC8E

Ligands in cell-cell communication lists:
Arachidonic acid: listed by MEBOCOST; metabolite channel